Inositol phosphate metabolism

Organism: Theileria parva Muguga
Source: Library of Apicomplexan Metabolic Pathways (LAMP)

Sources of metabolites

Enzymes:
- Inositol-polyphosphate multikinase; EC Number: 2.7.1.151; Gene id: TP03_0627
- 1-Phosphatidylinositol 4-kinase; EC Number: 2.7.1.67; Gene id: TP01_0820
- 1-Phosphatidylinositol 4-kinase; EC Number: 2.7.1.67; Gene id: TP04_0387
- 1-Phosphatidylinositol 4-kinase/1-Phosphatidylinositol 3-kinase; EC Number: 2.7.1.67; 2.7.1.137; Gene id: TP04_0571
- 1-phosphatidylinositol-4-phosphate 5-kinase; EC Number: 2.7.1.68; Gene id: TP01_0158
- 1-phosphatidylinositol-4-phosphate-5-kinase; EC Number: 2.7.1.68; Gene id: TP02_0054
- 1-phosphatidylinositol-4-phosphate 5-kinase; EC Number: 2.7.1.68; Gene id: TP02_0200
- CDP diacylglycerol-inositol 3-phosphatidyltransferase; EC Number: 2.7.8.11; Gene id: TP02_0830
- Phosphoinositide-5-phosphatase; EC Number: 3.1.3.36; Gene id: TP01_0904
- Phosphoinositide-5-phosphatase; EC Number: 3.1.3.36; Gene id: TP01_1149
- Inositol-polyphosphate 5-phosphatase; EC Number: 3.1.3.56; Gene id: TP01_1143
- Phosphoinositide phospholipase C; EC Number: 3.1.4.11; Gene id: TP01_0775
- Phosphoinositide-binding protein; EC Number: none; Gene id: TP02_0671
- Phosphatidylinositol transfer protein; EC Number: none; Gene id: TP02_0715
- SEC14; EC Number: none; Gene id: TP02_0781
- SEC14; EC Number: none; Gene id: TP03_0129
- SEC14; EC Number: none; Gene id: TP04_0548
- SEC14; EC Number: none; Gene id: TP04_0899
- substrate 1-D-myo-inositol, from Host?
- substrate CDP-diacylglycerol, from Phosphatidylethanolamine metabolism
